MNXR154356: Acetate CoA ligase AMP-forming

Reaction: Acetyl adenylate (MNXM1092501) + diphosphate (MNXM11) = acetate (MNXM26) + ATP (MNXM3)
Not balanced or not checked.

The same reaction in each source database:
- BiGG ACOAM (Acetate CoA ligase AMP-forming): Diphosphate + Acetyl adenylate = Acetate + ATP C10H12N5O13P3 + H+
